Regulog: Fur - Caulobacterales
Species: Caulobacterales
Database: RegPrecise 3
Biological process: Iron homeostasis
Effector: Iron ion, (Fe2+)
Regulator family: FUR
Regulator type: Transcription factor
Regulation mode: repressor (activator)
Genomes: Caulobacter crescentus CB15 (37 genes); Caulobacter sp. K31 (34 genes); Phenylobacterium zucineum HLK1 (19 genes); Caulobacter segnis ATCC 21756 (17 genes)
Most common sites: ATTGCAATTCGTTCTCAAG, ACTGATAATCGTTCGCAAT, ATTGCGACGGCGCCGCAAC, GATAAGAACGCCTCGCAAT, AGTGAGAGTCAGTTGCAAA, GATGAGAATGACACTCAAT

Regulated gene orthologs, most conserved first:
- PF03929 (PepSY-associated TM helix domain-containing protein): 4 of 4 genomes (CC3059, Caul_3988, PHZ_c0805, Cseg_3545)
- feoA (Ferrous iron transport protein A): 4 of 4 genomes (CC0711, Caul_4040, PHZ_c2825, Cseg_3671)
- feoB (Ferrous iron transport protein B): 4 of 4 genomes (CC0712, Caul_4039, PHZ_c2826, Cseg_3670)
- omp2 (TonB-dependent siderophore receptor): 3 of 4 genomes (CC0028, PHZ_c0293, Cseg_0043)
- bfd (Bacterioferritin-associated ferredoxin): 3 of 4 genomes (CC3263, Caul_0751, Cseg_0656)
- bfr (Bacterioferritin): 3 of 4 genomes (CC3262, Caul_0752, Cseg_0657)
- nuoA (NADH ubiquinone oxidoreductase chain A (EC 1.6.5.3)): 3 of 4 genomes (CC1956, Caul_2836, PHZ_c1805)
- nuoB (NADH-ubiquinone oxidoreductase chain B (EC 1.6.5.3)): 3 of 4 genomes (CC1955, Caul_2835, PHZ_c1804)
- nuoC (NADH-ubiquinone oxidoreductase chain C (EC 1.6.5.3)): 3 of 4 genomes (CC1954, Caul_2834, PHZ_c1803)
- nuoD (NADH-ubiquinone oxidoreductase chain D (EC 1.6.5.3)): 3 of 4 genomes (CC1952, Caul_2833, PHZ_c1802)
- nuoE (NADH-ubiquinone oxidoreductase chain E (EC 1.6.5.3)): 3 of 4 genomes (CC1950, Caul_2831, PHZ_c1800)
- nuoF (NADH-ubiquinone oxidoreductase chain F (EC 1.6.5.3)): 3 of 4 genomes (CC1947, Caul_2828, PHZ_c1799)
- nuoG (NADH-ubiquinone oxidoreductase chain G (EC 1.6.5.3)): 3 of 4 genomes (CC1946, Caul_2827, PHZ_c1798)
- nuoH (NADH-ubiquinone oxidoreductase chain H (EC 1.6.5.3)): 3 of 4 genomes (CC1945, Caul_2826, PHZ_c1797)
- omp4 (TonB-dependent siderophore receptor): 3 of 4 genomes (CC2194, Caul_1111, Cseg_2844)
- nuoI (NADH-ubiquinone oxidoreductase chain I (EC 1.6.5.3)): 2 of 4 genomes (CC1942, Caul_2824)
- nuoJ (NADH-ubiquinone oxidoreductase chain J (EC 1.6.5.3)): 2 of 4 genomes (CC1941, Caul_2823)
- nuoK (NADH-ubiquinone oxidoreductase chain K (EC 1.6.5.3)): 2 of 4 genomes (CC1940, Caul_2822)
- nuoL (NADH-ubiquinone oxidoreductase chain L (EC 1.6.5.3)): 2 of 4 genomes (CC1939, Caul_2821)
- nuoM (NADH-ubiquinone oxidoreductase chain M (EC 1.6.5.3)): 2 of 4 genomes (CC1938, Caul_2820)
- nuoN (NADH-ubiquinone oxidoreductase chain N (EC 1.6.5.3)): 2 of 4 genomes (CC1937, Caul_2819)
- birA (Biotin-protein ligase (EC 6.3.4.15)): 2 of 4 genomes (CC1936, Caul_2818)
- coaX (Pantothenate kinase type III, CoaX-like (EC 2.7.1.33)): 2 of 4 genomes (CC1935, Caul_2817)
- rnj (Ribonuclease J): 2 of 4 genomes (CC1934, Caul_2816)
- omp5 (TonB-dependent siderophore receptor): 2 of 4 genomes (PHZ_c1093, Cseg_2761)
- COG3182 (PepSY-associated TM helix domain-containing protein): 2 of 4 genomes (PHZ_c1094, Cseg_2760)
- omp3 (TonB-dependent siderophore receptor): 1 of 4 genomes (CC0139)
- omp1 (TonB-dependent siderophore receptor): 1 of 4 genomes (CC2928)
- piuB (Uncharacterized iron-regulated membrane protein; Iron-uptake factor PiuB): 1 of 4 genomes (CC2927)
- omp7 (TonB-dependent siderophore receptor): 1 of 4 genomes (PHZ_p0219)
- omp6 (TonB-dependent siderophore receptor): 1 of 4 genomes (PHZ_c2766)
- omp8 (TonB-dependent siderophore receptor): 1 of 4 genomes (Cseg_2390)
